# RIPK3-ZBP1 complex

Organism: Homo sapiens
Source: CORUM
Cell line: HEK293T cell, infected with influenza A virus
Purification: coimmunoprecipitation
Reference: PMID 32298652

Caspase-6 interacts with RIPK3 and facilitates the RIPK3-ZBP1 complex formation.

Subunits (2):
- RIPK3 (receptor interacting serine/threonine kinase 3): Receptor-interacting serine/threonine-protein kinase 3
- ZBP1 (Z-DNA binding protein 1): Z-DNA-binding protein 1

Functions: pattern recognition receptor signaling pathway; positive regulation of type I interferon production; regulation of programmed cell death; innate immune response; positive regulation of NF-kappaB transcription factor activity; defense response to virus; programmed necrotic cell death; response to dsDNA
